19-hydroxytestosterone + reduced [NADPH--hemoprotein reductase] + O2 = 19-oxotestosterone + oxidized [NADPH--hemoprotein reductase] + 2 H2O + H(+)
Rhea reaction RHEA:38183

Left side:
- 19-hydroxytestosterone: CHEBI:798; formula C19H28O3, charge 0; SMILES C[C@]12CC[C@H]3[C@@H](CCC4=CC(=O)CC[C@@]43CO)[C@@H]1CC[C@@H]2O
- reduced [NADPH--hemoprotein reductase]: GENERIC:11964; reactive part FMNH2 (CHEBI:57618)
- O2 [dioxygen]: CHEBI:15379; formula O2, charge 0; SMILES O=O
Right side:
- 19-oxotestosterone: CHEBI:75308; formula C19H26O3, charge 0; SMILES C[C@]12CC[C@H]3[C@@H](CCC4=CC(=O)CC[C@@]43C=O)[C@@H]1CC[C@@H]2O
- oxidized [NADPH--hemoprotein reductase]: GENERIC:11965; reactive part FMN (CHEBI:58210)
- H(+) [hydron]: CHEBI:15378; formula H, charge 1; SMILES [H+]
- 2 x H2O [water]: CHEBI:15377; formula H2O, charge 0; SMILES O
Reaction SMILES (left to right): [H][C@@]12CCC3=CC(=O)CC[C@]3(CO)[C@@]1([H])CC[C@]1(C)[C@@H](O)CC[C@@]21[H].CC1=C(C)C=C2C(=C1)NC1=C(NC(=O)NC1=O)N2C[C@H](O)[C@H](O)[C@H](O)COP(=O)([O-])[O-].O=O>>[H][C@@]12CCC3=CC(=O)CC[C@]3(C=O)[C@@]1([H])CC[C@]1(C)[C@@H](O)CC[C@@]21[H].CC1=C(C)C=C2C(=C1)/N=C1/C(=O)[N-]C(=O)N=C1N2C[C@H](O)[C@H](O)[C@H](O)COP(=O)([O-])[O-].[H]O[H].[H]O[H].[H+]
Status: approved, chemically balanced.
Cross-references: MetaCyc RXN66-348; KEGG R04761
Comment: RHEA:38183 part of RHEA:38191

Literature: PMID:7217091, PMID:19129847
